YLR157C-A (SGD:S000007373)
GO-CAM causal activity model. Organism: Saccharomyces cerevisiae S288C.

Annotated activities:
- YLR157C-A has RNA binding [sequence similarity: PMID 9582191]
- YLR157C-A acts in retrotransposition [sequence similarity: PMID 9582191]
Other statements:
- YLR157C-A (located in retrotransposon nucleocapsid) [sequence similarity: PMID 9582191]